A biosynthetic gene cluster
Organism: Streptomyces nogalater (NCBI taxon 38314)
Biosynthetic class: PKS
Locus: AF323753.1
Annotation: completeness unknown, quality questionable.

Genes, in cluster order
- AAG42846.1 (127 aa, - strand): putative ADA-like regulatory protein
- AAG42847.1 (284 aa, - strand): unknown
- AAG42848.1 (244 aa, + strand): putative acetoacetate decarboxylase
- AAG42849.1 (181 aa, - strand): unknown
- AAG42850.1 (472 aa, - strand): putative dehydrogenase. predicted role: biosynthetic, additional; domains DAO
- AAG42851.1 (281 aa, - strand): putative inositol monophosphatase. predicted role: biosynthetic, additional
- AAG42852.1 (621 aa, - strand): putative gamma-glutamyl transferase. predicted role: biosynthetic, additional
- snogM (AAG42853.1; 278 aa, + strand): SnogM. predicted role: biosynthetic, additional; domain order oMT
- snogL (AAG42854.1; 273 aa, + strand): SnogL
- snoN (AAG42855.1; 104 aa, - strand): SnoN. predicted role: biosynthetic, additional; domains PhyH

References: PMID 8668120, PMID 8760909, PMID 9349712, PMID 11683270

This cluster makes nogalamycin (MIBiG BGC0000249).

Compounds
- nogalamycin: C30H33NO12, 599.2003 Da; SMILES CO[C@H]1C[C@](C)(O)[C@H](C(=O)OC)C2=C1C(O)=C1C(=O)C3=C(O)C=C4C(O[C@@H]5O[C@@]4(C)[C@H](O)[C@H]([C@@H]5O)N(C)C)=C3C(=O)C1=C2; bioactivity: antibacterial, cytotoxic; database ids npatlas:NPA07304, pubchem:5289019